Kinetic measurements of one enzymatic reaction
Geobacillus kaustophilus: Acyltransferases (EC 2.3.1), GK0925 (Q5L1H0). Source: Evolution of enzymatic activities in the enolase superfamily: N-succinylamino acid racemase and a new pathway for the irreversible conversion of D- to L-amino acids (PMID 16584181).
  - forward direction; recombinant; pH 7.9, 25 °C; kcat 11 ± 1 s^-1, Km(D-Arginine) 0.00089 ± 0.0003 M, concentration(Succinyl-CoA) 0.005 M, kcat/Km(D-Arginine) 1.2e+04 ± 1000 M^-1 s^-1

Reaction: Succinyl-CoA + D-Arginine <-> Coenzyme A + N-Succinyl-D-arginine (SABIO-RK)